Pathway figure: Proposed model TG1-1 cells, in presence of ethanol and estrogen, activate its pro-survival AKT pathway, leading to enhanced secretion of pro-angiogenic factors, such as VEGF, eNOS and MMP9
Paper: Ethanol Enhances Estrogen Mediated Angiogenesis in Breast Cancer. Rachana Maniyar, et al. J Cancer. 2018;9(21):3874-3885. PMC6218769, F7
Possible Homo sapiens genes, matched automatically to the figure's text: NOS3, VEGFA, VEGFC, VEGFB, MMP9, VEGFD, PGF, MAP2K1

Caption: Proposed model TG1-1 cells, in presence of ethanol and estrogen, activate its pro-survival AKT pathway, leading to enhanced secretion of pro-angiogenic factors, such as VEGF, eNOS and MMP9. These proangiogenic factors in turn act on SVEC4-10 endothelial cells resulting in enhanced activation of MEK thus leading to increased endothelial cell migration and tubulogenesis. Overall, the events described consequently lead to enhanced breast cancer angiogenesis and progression.
